Curated chemical-gene interactions, Comparative Toxicogenomics Database
Organism: Danio rerio

Effects on cell and tissue processes:
- [Arsenic affects fatty acid metabolic process] which results in increased abundance of the compound, in Intestines (PMID 39603049)
- [Polystyrenes results in increased abundance of Microplastics analog] inhibits the reaction [[Arsenic affects fatty acid metabolic process] which results in increased abundance of the compound], in Intestines (PMID 39603049)
- [[[Polystyrenes results in increased abundance of Microplastics] co-treated with [Polystyrenes results in increased abundance of Microplastics analog]] affects metabolic process] which results in decreased abundance of the compound, in Intestines (PMID 38135083)

Compound: Butyric Acid (MeSH D020148)
